Caption: Wnt5a signals to inactivate Orai1. (1) Upon activation of phospholipase C (PLC)-coupled plasma membrane receptors (such as a Gαq/11 coupled GPCR), phosphatidylinositol 4,5-bisphosphate (PIP2) is hydrolyzed to diacyl glycerol (DAG) and inositol 1,4,5-trisphosphate (InsP3). (2) InsP3 binds InsP3 receptors leading to Ca2+ release from the ER and (3) extrusion from the cell by the plasma membrane ATPase (PMCA). (4) As luminal ER Ca2+ concentration falls, Ca2+ dissociates from the EF-hands of STIM1 leading it to oligomerize and cluster at ER-PM junctions where it can gate Orai1 channels and facilitate store-operated calcium entry (SOCE) and (5) reuptake of Ca2+ into the ER via the sarco/endoplasmic reticulum Ca2+-ATPase (SERCA) pump. In melanoma cells, (6) Wnt5a activates the co-receptors Frizzled (Fzd) and receptor tyrosine kinase-like orphan receptor 2 (ROR2), part of the non-canonical Wnt signaling pathway, leading to the generation of DAG and InsP3. DAG activates PKC, which is known to phosphorylate Orai1 (7), leading to channel inactivation. Invasive melanoma cells with high levels of Wnt5a therefore have attenuated SOCE.
Paper: The heterogeneity of store-operated calcium entry in melanoma. Robert Hooper, et al. Sci China Life Sci. 2016 Aug;59(8):764-769. PMC4991353, Figure 1
Pathway figure: Wnt5a signals to inactivate Orai1
